# NFIX
Type: protein
Organism: Homo sapiens
Identifier: Q14938
Protein name: Nuclear factor 1 X-type

Curated causal relations that act on it:
FOXA1 (Hepatocyte nuclear factor 3-alpha) up-regulates NFIX by binding.
  Evidence (PMID 24801505; Homo sapiens, prostate gland): Androgen receptor (ar) action throughout prostate development and in maintenance of the prostatic epithelium is partly controlled by interactions between ar and forkhead box (fox) transcription factors, particularly foxa1./ Foxa1 is capable of bringing ar and nfix into proximity, indicating that foxa1 facilitates the ar and nfi interaction by bridging the complex.

NFIA (Nuclear factor 1 A-type) up-regulates the quantity of NFIX by transcriptional regulation.
  Evidence (PMID 29106906; Mus musculus): We report that, in the absence of Nfia or Nfib, there is a marked reduction in the spinal cord expression of NFIX, and that NFIB can transcriptionally activate Nfix expression in vitro. These data demonstrate that NFIX is part of the downstream transcriptional program through which NFIA and NFIB coordinate gliogenesis within the spinal cord.

NFIB (Nuclear factor 1 B-type) up-regulates the quantity of NFIX by transcriptional regulation.
  Evidence (PMID 29106906; Mus musculus): We report that, in the absence of Nfia or Nfib, there is a marked reduction in the spinal cord expression of NFIX, and that NFIB can transcriptionally activate Nfix expression in vitro. These data demonstrate that NFIX is part of the downstream transcriptional program through which NFIA and NFIB coordinate gliogenesis within the spinal cord.

NFIB (Nuclear factor 1 B-type) down-regulates the activity of NFIX by binding.
  Evidence (PMID 9099724; Homo sapiens, HeLa cell; 2): Coexpression of NFI-B3 with other isoforms of the NFI-B, -C, and -X family, however, led to a strong reduction of transcriptional activation compared with the expression of these factors alone. NFI-B3 apparently forms heterodimers with other NFI proteins thereby interfering with their function.

MiR-744-5p (microRNA) destabilizes NFIX by post transcriptional regulation.
  Evidence (PMID 39617504; Rattus norvegicus, H9c2 cell): Bone Marrow Mesenchymal Stem Cell-Derived Exosomal MiR-744-5p Alleviates Obstructive Sleep Apnea-Induced Myocardial Injury by Targeting NFIX